Text mining of the figure suggests these Mus musculus genes: Smad4, Smad2, Smad3, Smad7

Caption: Schematic diagram showing the main components of the TGF-β signaling pathway. TGF-β signals through a pair of transmembrane serine-threonine kinase receptors known as the type I (TβRI, also known as ALK5) and type II (TβRII) TGF-β receptors. TGF-β binds TβRII, a constitutively active kinase, which then associates with ALK5 resulting in the formation of a ternary signaling complex. TβRII phosphorylates ALK5 resulting in activation of the ALK5 kinase activity. Activated ALK5 then phosphorylates intracellular Smad2 and Smad3 proteins, which form a complex with Smad4 and enter the nucleus where they regulate gene transcription in co-operation with various coactivators or corepressors. Smad7 expression is induced by TGF-β and acts in a negative feedback loop to inhibit TGF-β signaling by binding to activated ALK5 and preventing Smad2/3 phosphorylation. ALK5, activin receptor-like kinase 5; TGF-β, transforming growth factor beta. To see this illustration in color, the reader is referred to the web version of this article at www.liebertpub.com/wound
Paper: Transforming Growth Factor Beta Signaling in Cutaneous Wound Healing: Lessons Learned from Animal Studies. Kenneth W. Finnson, et al. Adv Wound Care (New Rochelle). 2013 Jun;2(5):225-237. PMC3676658, F1
Pathway figure: Schematic diagram showing the main components of the TGFB signaling pathway
